AXIN1+APC+CTNNB1 Complex

Organism: Homo sapiens

Reactions it takes part in
[Glycogen synthase kinase-3 beta (GSK3B):p] + AXIN1+APC+CTNNB1 Complex => [AXIN1+phosphate:APC+phosphate:CTNNB1+phosphate]

Subunits
Axin-1 (AXIN1, UniProt O15169). Component of the beta-catenin destruction complex required for regulating CTNNB1 levels through phosphorylation and ubiquitination, and modulating Wnt-signaling. Controls dorsoventral patterning via two opposing effects; down-regulates CTNNB1 to inhibit the Wnt signaling pathway and ventralize embryos, but also dorsalizes embryos by activating a Wnt-independent JNK signaling pathway. In Wnt signaling, probably facilitates the phosphorylation of CTNNB1 and APC by GSK3B. Likely to function as a tumor suppressor. Facilitates the phosphorylation of TP53 by HIPK2 upon ultraviolet irradiation. Enhances TGF-beta signaling by recruiting the RNF111 E3 ubiquitin ligase and promoting the degradation of inhibitory SMAD7. Also component of the AXIN1-HIPK2-TP53 complex which controls cell growth, apoptosis and development.
Adenomatous polyposis coli protein (APC, UniProt P25054). Tumor suppressor. Promotes rapid degradation of CTNNB1 and participates in Wnt signaling as a negative regulator. APC activity is correlated with its phosphorylation state. Activates the GEF activity of SPATA13 and ARHGEF4. Plays a role in hepatocyte growth factor (HGF)-induced cell migration. Required for MMP9 up-regulation via the JNK signaling pathway in colorectal tumor cells. Acts as a mediator of ERBB2-dependent stabilization of microtubules at the cell cortex. It is required for the localization of MACF1 to the cell membrane and this localization of MACF1 is critical for its function in microtubule stabilization.
Catenin beta-1 (CTNNB1, UniProt P35222). Involved in signal transduction through the Wnt pathway. Nuclear beta-catenin it involved in transcriptional regulation by association with transcription factors of the TCF/LEF family